MNXR188670: Phytase (periplasm)

Reaction: myo-inositol (MNXM1105941) + 6 phosphate (MNXM9) = 1D-myo-inositol hexakisphosphate (MNXM1364235) + 6 H2O (WATER)
Mass and charge balanced.

The same reaction in each source database:
- BiGG PHYTSpp (Phytase (periplasm)): Myo-Inositol + 6 Phosphate = 6 H2O H2O + Myo-Inositol hexakisphosphate
- ModelSEED rxn09119 (Phytase (periplasm); PHYTSpp; Phytase): 6 H2O + Phytate = 6 Phosphate + L-Inositol
